Pathway figure: Importance of RANK/RANKL signaling pathway in osteoclasts differentiation
Paper: Nrf2 Activation as a Therapeutic Target for Flavonoids in Aging-Related Osteoporosis. Samia S. Messeha, et al. Nutrients. 2025 Jan;17(2). PMC11767473, F4
Text mining of the figure suggests these Homo sapiens genes: KEAP1, GABPA, NFE2L2, IL6, TNFSF11, TNFRSF11A, FOS, NFKB1, MAPK1, MAPK3, MAPK11, MAPK12, MAPK13, MAPK14, MAPK8, MAPK9, MAPK10, FOSB, JUN, JUNB, JUND, NFATC1, BTF3P11, TNFRSF11B, LEP

Caption: The importance of RANK/RANKL signaling pathway in osteoclasts differentiation. The RANK/RANKL pathway regulates various signaling involved in osteoclastogenesis, such as MAPK, cFos, and NF-κꞵ through AP-1 and NFATc1 activation. RANK/RANKL also triggers ROS production, the mechanism that enhances osteoclastogenesis. The diagram highlighted the role of Nrf2 in decreasing osteoclastogenesis by targeting ROS formation. Furthermore, OPG can inhibit osteoclast formation by targeting RANK-RANKL binding. RANK; receptor activator of nuclear factor kappa B 2, RANKL; receptor activator of nuclear factor kappa-B ligand, OBs; osteoblasts, BMSCs; bone marrow stromal cells, OPG; osteoprotegerin, Nrf2; nuclear factor erythroid 2-related factor 2, Keap1; kelch like ECH associated protein 1, ROS; reactive oxygen species, IL-6; interleukin 6, MAPK; mitogen-activated protein kinase, C-Fos; cellular Fos proto-oncogene; NF-κB; nuclear factor kappa-B P65 Subunit, AP-1; activator protein 1, NFATc1; nuclear factor of activated T cells 1, Inhibition
